MNXR156285: Transport of Ethylmalonic Acid

Reaction: ethylmalonate(2-) [side 1] = ethylmalonate(2-) [side 2]
Mass and charge balanced. Transport between compartments.
Compounds:
- ethylmalonate(2-) (MNXM52829; chebi:132939), C5H6O4, charge -2, SMILES CCC(C(=O)[O-])C(=O)[O-]

The same reaction in each source database:
- BiGG ETHMALACte (Transport of Ethylmalonic Acid): Ethylmalonic Acid [extracellular] = Ethylmalonic Acid [cytosol]
- BiGG EX_ethmalac_e (Exchange of Ethylmalonic Acid): Ethylmalonic Acid [model boundary] = Ethylmalonic Acid [extracellular]
- VMH ETHMALACte: Ethylmalonic Acid [cytosol] => Ethylmalonic Acid [extracellular]
